dihydroconiferyl alcohol biosynthesis

Source: MetaCyc pathway diagram

Processes:
1. dihydroconiferyl alcohol + NADP+ => NADPH + dihydroconiferyl aldehyde + H+
2. dihydroconiferyl aldehyde + NADP+ => H+ + coniferaldehyde + NADPH
   catalysed by: phenylpropenal double-bond reductase

Identifier: PWY-6302
